# hsa-miR-4799-5p

Organism: Homo sapiens
Source: miRTarBase
Content: experimentally tested microRNA to target interactions; genes are those of the organism named

Weak evidence from HITS-CLIP, PMID 19536157 (6):
ARHGAP32 DKK3 GCK HNF4G KRTAP4-9 PPP1CB

Weak evidence from HITS-CLIP, PMID 23313552 (9):
- STX6 (syntaxin 6)
- EDEM3 (ER degradation enhancing alpha-mannosidase like protein 3)
- KLF10 (KLF transcription factor 10)
- KITLG (KIT ligand)
- HYCC2 (hyccin PI4KA lipid kinase complex subunit 2)
- SARAF (store-operated calcium entry associated regulatory factor)
- CDC50A (cell division cycle 50 P4-ATPase accessory subunit A)
- ADAM9 (ADAM metallopeptidase domain 9)
- TK1 (thymidine kinase 1)

Weak evidence from HITS-CLIP, PMID 23706177 (1):
CPA4

Weak evidence from HITS-CLIP, PMID 23824327 (16):
AAGAB ALDH18A1 ATIC CCDC90B CD55 EFNA5 ITGA1 MISO1 ORAI1 PRICKLE1 SCN1A SKIL SMAD4 SMU1 STX7 VN1R1

Weak evidence from HITS-CLIP, PMID 27418678 (1):
C21orf91

Weak evidence from PAR-CLIP, PMID 20371350 (4):
- LEPROT (leptin receptor overlapping transcript)
- RDH11 (retinol dehydrogenase 11)
- RAMAC (RNA guanine-7 methyltransferase activating subunit)
- ACTR2 (actin related protein 2)

Weak evidence from PAR-CLIP, PMID 21572407 (18):
TMEM170A, ZNF107, ZBTB18, HIF1A, NUBP1, DAPK2, PLEKHB2, HPRT1, TBCEL, DR1, SERTAD2, RAP1A, TJP1, NDFIP2, SUGT1, ZBTB10, OTUD7B, EIF5A2

Weak evidence from PAR-CLIP, PMID 22012620 (11):
TIPARP ACVR2B TAF1D RAF1 ZNF75D SGO1 ADAT2 C4orf17 NOL9 KDR PAK2

Weak evidence from PAR-CLIP, PMID 22100165 (7):
- TLX3 (T cell leukemia homeobox 3)
- NYAP2 (neuronal tyrosine-phosphorylated phosphoinositide-3-kinase adaptor 2)
- SLC10A7 (solute carrier family 10 member 7)
- KIAA0408 (KIAA0408)
- CLIC4 (CLIC family member 4)
- ZNF555 (zinc finger protein 555)
- SREK1IP1 (SREK1 interacting protein 1)

Weak evidence from PAR-CLIP, PMID 23446348 (11):
IMPG2, CSNK2A1, KIF23, UBB, ARK2N, PI4K2B, AGO2, PARP1, ZNF347, CREBRF, BMP2

Weak evidence from PAR-CLIP, PMID 23592263 (5):
- DCAF7 (DDB1 and CUL4 associated factor 7)
- GNPNAT1 (glucosamine-phosphate N-acetyltransferase 1)
- POU2F1 (POU class 2 homeobox 1)
- SERBP1 (SERPINE1 mRNA binding protein 1)
- ZNF460 (zinc finger protein 460)

Weak evidence from PAR-CLIP, PMID 24398324 (1):
- COXFA4P1 (COXFA4 pseudogene 1)

Weak evidence from PAR-CLIP, PMID 26701625 (1):
ATXN3

Weak evidence from PAR-CLIP, PMID 27292025 (3):
- NDUFA7 (NADH:ubiquinone oxidoreductase subunit A7)
- CCDC141 (coiled-coil domain containing 141)
- SLC12A7 (solute carrier family 12 member 7)
